Taz1p (UniProt N1NWI7) (part 35 of 35)

Organism: Saccharomyces cerevisiae S288C

Metabolites:
2-MLCL(15:0/15:0/16:0/0:0); 2-MLCL(10:0/14:1(9Z)/22:0/0:0); 2-MLCL(10:0/16:0/20:1(11Z)/0:0); 2-MLCL(10:0/16:1(9Z)/20:0/0:0); 2-MLCL(10:0/18:0/18:1(9Z)/0:0); 2-MLCL(12:0/14:0/20:1(11Z)/0:0); 2-MLCL(12:0/14:1(9Z)/20:0/0:0); 2-MLCL(12:0/16:0/18:1(9Z)/0:0); 2-MLCL(12:0/16:1(9Z)/18:0/0:0); 2-MLCL(14:0/14:0/18:1(9Z)/0:0); 2-MLCL(14:0/14:1(9Z)/18:0/0:0); 2-MLCL(14:0/16:0/16:1(9Z)/0:0); 2-MLCL(14:1(9Z)/16:0/16:0/0:0); 2-MLCL(15:0/15:0/16:1(9Z)/0:0); 2-MLCL(15:0/15:1(9Z)/16:0/0:0); 2-MLCL(10:0/16:1(9Z)/20:1(11Z)/0:0); 2-MLCL(10:0/18:1(9Z)/18:1(9Z)/0:0); 2-MLCL(12:0/14:1(9Z)/20:1(11Z)/0:0); 2-MLCL(12:0/16:1(9Z)/18:1(9Z)/0:0); 2-MLCL(14:0/14:1(9Z)/18:1(9Z)/0:0); 2-MLCL(14:0/16:1(9Z)/16:1(9Z)/0:0); 2-MLCL(14:1(9Z)/14:1(9Z)/18:0/0:0); 2-MLCL(14:1(9Z)/16:0/16:1(9Z)/0:0); 2-MLCL(15:0/15:1(9Z)/16:1(9Z)/0:0); 2-MLCL(15:1(9Z)/15:1(9Z)/16:0/0:0); 2-MLCL(10:0/12:0/25:0/0:0); 2-MLCL(10:0/15:0/22:0/0:0); 2-MLCL(12:0/15:0/20:0/0:0); 2-MLCL(14:0/15:0/18:0/0:0); 2-MLCL(15:0/16:0/16:0/0:0); 2-MLCL(10:0/10:0/28:0/0:0); 2-MLCL(10:0/12:0/26:0/0:0); 2-MLCL(10:0/14:0/24:0/0:0); 2-MLCL(10:0/16:0/22:0/0:0); 2-MLCL(10:0/18:0/20:0/0:0); 2-MLCL(12:0/12:0/24:0/0:0); 2-MLCL(12:0/14:0/22:0/0:0); 2-MLCL(12:0/16:0/20:0/0:0); 2-MLCL(12:0/18:0/18:0/0:0); 2-MLCL(14:0/14:0/20:0/0:0); 2-MLCL(14:0/16:0/18:0/0:0); 2-MLCL(15:0/15:0/18:0/0:0); 2-MLCL(16:0/16:0/16:0/0:0); 2-MLCL(12:0/15:0/22:0/0:0); 2-MLCL(14:0/15:0/20:0/0:0); 2-MLCL(15:0/16:0/18:0/0:0); 2-MLCL(10:0/10:0/30:0/0:0); 2-MLCL(10:0/12:0/28:0/0:0); 2-MLCL(10:0/14:0/26:0/0:0); 2-MLCL(10:0/15:0/25:0/0:0); 2-MLCL(10:0/16:0/24:0/0:0); 2-MLCL(10:0/18:0/22:0/0:0); 2-MLCL(10:0/20:0/20:0/0:0); 2-MLCL(12:0/12:0/26:0/0:0); 2-MLCL(12:0/14:0/24:0/0:0); 2-MLCL(12:0/16:0/22:0/0:0); 2-MLCL(12:0/18:0/20:0/0:0); 2-MLCL(14:0/14:0/22:0/0:0); 2-MLCL(14:0/16:0/20:0/0:0); 2-MLCL(14:0/18:0/18:0/0:0); 2-MLCL(15:0/15:0/20:0/0:0); 2-MLCL(16:0/16:0/18:0/0:0); 2-MLCL(15:0/16:0/20:0/0:0); 2-MLCL(10:0/12:0/30:0/0:0); 2-MLCL(10:0/14:0/28:0/0:0); 2-MLCL(10:0/15:0/27:0/0:0); 2-MLCL(10:0/16:0/26:0/0:0); 2-MLCL(10:0/18:0/24:0/0:0); 2-MLCL(10:0/20:0/22:0/0:0); 2-MLCL(12:0/12:0/28:0/0:0); 2-MLCL(12:0/14:0/26:0/0:0); 2-MLCL(12:0/15:0/25:0/0:0); 2-MLCL(12:0/16:0/24:0/0:0); 2-MLCL(12:0/18:0/22:0/0:0); 2-MLCL(12:0/20:0/20:0/0:0); 2-MLCL(14:0/14:0/24:0/0:0); 2-MLCL(14:0/16:0/22:0/0:0); 2-MLCL(14:0/18:0/20:0/0:0); 2-MLCL(15:0/15:0/22:0/0:0); 2-MLCL(16:0/16:0/20:0/0:0); 2-MLCL(16:0/18:0/18:0/0:0); 2-MLCL(15:0/16:0/22:0/0:0); 2-MLCL(15:0/18:0/20:0/0:0); 2-MLCL(10:0/14:0/30:0/0:0); 2-MLCL(10:0/15:0/29:0/0:0); 2-MLCL(10:0/16:0/28:0/0:0); 2-MLCL(10:0/18:0/26:0/0:0); 2-MLCL(10:0/20:0/24:0/0:0); 2-MLCL(12:0/12:0/30:0/0:0); 2-MLCL(12:0/14:0/28:0/0:0); 2-MLCL(12:0/15:0/27:0/0:0); 2-MLCL(12:0/16:0/26:0/0:0); 2-MLCL(12:0/18:0/24:0/0:0); 2-MLCL(12:0/20:0/22:0/0:0); 2-MLCL(14:0/14:0/26:0/0:0); 2-MLCL(14:0/15:0/25:0/0:0); 2-MLCL(14:0/16:0/24:0/0:0); 2-MLCL(14:0/18:0/22:0/0:0); 2-MLCL(14:0/20:0/20:0/0:0); 2-MLCL(15:0/15:0/24:0/0:0); 2-MLCL(16:0/16:0/22:0/0:0); 2-MLCL(16:0/18:0/20:0/0:0); 2-MLCL(18:0/18:0/18:0/0:0); 2-MLCL(15:0/15:0/25:0/0:0); 2-MLCL(15:0/16:0/24:0/0:0); 2-MLCL(15:0/18:0/22:0/0:0); 2-MLCL(10:0/16:0/30:0/0:0); 2-MLCL(10:0/18:0/28:0/0:0); 2-MLCL(10:0/20:0/26:0/0:0); 2-MLCL(10:0/22:0/24:0/0:0); 2-MLCL(12:0/14:0/30:0/0:0); 2-MLCL(12:0/15:0/29:0/0:0); 2-MLCL(12:0/16:0/28:0/0:0); 2-MLCL(12:0/18:0/26:0/0:0); 2-MLCL(12:0/20:0/24:0/0:0); 2-MLCL(12:0/22:0/22:0/0:0); 2-MLCL(14:0/14:0/28:0/0:0); 2-MLCL(14:0/15:0/27:0/0:0); 2-MLCL(14:0/16:0/26:0/0:0); 2-MLCL(14:0/18:0/24:0/0:0); 2-MLCL(14:0/20:0/22:0/0:0); 2-MLCL(15:0/15:0/26:0/0:0); 2-MLCL(15:0/16:0/25:0/0:0); 2-MLCL(16:0/16:0/24:0/0:0); 2-MLCL(16:0/18:0/22:0/0:0); 2-MLCL(16:0/20:0/20:0/0:0); 2-MLCL(18:0/18:0/20:0/0:0); 2-MLCL(15:0/15:0/27:0/0:0); 2-MLCL(15:0/16:0/26:0/0:0); 2-MLCL(15:0/18:0/24:0/0:0); 2-MLCL(15:0/20:0/22:0/0:0); 2-MLCL(16:0/16:0/25:0/0:0)

Gene Ontology:
Function: transferase activity, transferring acyl groups; phospholipid metabolic process